# dTDP-3-amino-4-oxo-2,3,6-trideoxy-L-allose reductase
KEGG ortholog K20085
Symbol: staK
EC: 1.1.1.-

[Reactions catalysed]
dTDP-3-amino-4-oxo-2,3,6-trideoxy-L-allose <=> dTDP-L-ristosamine (R11139)

[Pathways]
Staurosporine biosynthesis (map00404)
Biosynthesis of secondary metabolites (map01110)
Biosynthesis of nucleotide sugars (map01250)

[References]
Onaka H et al. Cloning of the staurosporine biosynthetic gene cluster from Streptomyces sp. TP-A0274 and its heterologous expression in Streptomyces lividans. J Antibiot (Tokyo) 55:1063-71 (2002) doi:10.7164/antibiotics.55.1063
